MNXR169758: acetylputrescine deacetylase

Reaction: acetate (MNXM26) + cadaverine (MNXM943) = N-acetylcadaverine (MNXM40085) + H2O (WATER)
Mass and charge balanced.
EC numbers: 3.5.1.62 (acetylputrescine deacetylase)

The same reaction in each source database:
- MetaCyc RXN-21416: N-acetylcadaverine + H2O => cadaverine + acetate
- Rhea 51892: N-acetylcadaverine + H2O = cadaverine + acetate
